MNXR184071: beta-glucuronidase

Reaction: D-glucuronate (MNXM1105765) + Alcohols (MNXM491162) = Beta-D-Glucuronides (MNXM491955) + H2O (WATER)
Not balanced or not checked.
EC numbers: 3.2.1.31 (beta-glucuronidase)

The same reaction in each source database:
- ModelSEED rxn41462: H2O + Beta-D-Glucuronides = Glucuronate + Alcohols
